Dexamethasone (part 9 of 41)
Homo sapiens, Comparative Toxicogenomics Database, MeSH D003907

- [INS protein co-treated with Dexamethasone co-treated with 1-Methyl-3-isobutylxanthine co-treated with Indomethacin co-treated with bisphenol S] results in decreased expression of COQ8B mRNA (PMID 28628672)
- [INS protein co-treated with Dexamethasone co-treated with 1-Methyl-3-isobutylxanthine co-treated with Indomethacin co-treated with bisphenol F] results in increased expression of CORO1C mRNA (PMID 28628672)
- [INS protein co-treated with Dexamethasone co-treated with 1-Methyl-3-isobutylxanthine co-treated with Indomethacin co-treated with bisphenol S] results in increased expression of CORO2A mRNA (PMID 28628672)
- [INS protein co-treated with Dexamethasone co-treated with 1-Methyl-3-isobutylxanthine co-treated with Indomethacin co-treated with bisphenol A] results in increased expression of CORO2B mRNA (PMID 28628672)
- [INS protein co-treated with Dexamethasone co-treated with 1-Methyl-3-isobutylxanthine co-treated with Indomethacin co-treated with bisphenol S] results in decreased expression of CORO6 mRNA (PMID 28628672)
- [INS protein co-treated with Dexamethasone co-treated with 1-Methyl-3-isobutylxanthine co-treated with Indomethacin co-treated with bisphenol A] results in decreased expression of COTL1 mRNA (PMID 28628672)
- [INS protein co-treated with Dexamethasone co-treated with 1-Methyl-3-isobutylxanthine co-treated with Indomethacin co-treated with bisphenol A] results in increased expression of COX11 mRNA (PMID 28628672)
- [INS protein co-treated with Dexamethasone co-treated with 1-Methyl-3-isobutylxanthine co-treated with Indomethacin co-treated with bisphenol F] results in increased expression of COX16 mRNA (PMID 28628672)
- [INS protein co-treated with Dexamethasone co-treated with 1-Methyl-3-isobutylxanthine co-treated with Indomethacin co-treated with bisphenol S] results in decreased expression of COX20 mRNA (PMID 28628672)
- [INS protein co-treated with Dexamethasone co-treated with 1-Methyl-3-isobutylxanthine co-treated with Indomethacin co-treated with bisphenol A] results in decreased expression of COX6B2 mRNA (PMID 28628672)
- [INS protein co-treated with Dexamethasone co-treated with 1-Methyl-3-isobutylxanthine co-treated with Indomethacin co-treated with bisphenol F] results in increased expression of COX6B2 mRNA (PMID 28628672)
- [INS protein co-treated with Dexamethasone co-treated with 1-Methyl-3-isobutylxanthine co-treated with Indomethacin co-treated with bisphenol F] results in increased expression of COX7B mRNA (PMID 28628672)
- [INS protein co-treated with Dexamethasone co-treated with 1-Methyl-3-isobutylxanthine co-treated with Indomethacin co-treated with bisphenol S] results in increased expression of COX7B mRNA (PMID 28628672)
- [INS protein co-treated with Dexamethasone co-treated with 1-Methyl-3-isobutylxanthine co-treated with Indomethacin co-treated with bisphenol A] results in decreased expression of CPAP mRNA (PMID 28628672)
- [INS protein co-treated with Dexamethasone co-treated with 1-Methyl-3-isobutylxanthine co-treated with Indomethacin co-treated with bisphenol S] results in increased expression of CPE mRNA (PMID 28628672)
- [INS protein co-treated with Dexamethasone co-treated with 1-Methyl-3-isobutylxanthine co-treated with Indomethacin co-treated with bisphenol A] results in decreased expression of CPEB2 mRNA (PMID 28628672)
- [INS protein co-treated with Dexamethasone co-treated with 1-Methyl-3-isobutylxanthine co-treated with Indomethacin co-treated with bisphenol F] results in decreased expression of CPEB2 mRNA (PMID 28628672)
- [INS protein co-treated with Dexamethasone co-treated with 1-Methyl-3-isobutylxanthine co-treated with Indomethacin co-treated with bisphenol S] results in decreased expression of CPEB2 mRNA (PMID 28628672)
- [INS protein co-treated with Dexamethasone co-treated with 1-Methyl-3-isobutylxanthine co-treated with Indomethacin co-treated with bisphenol A] results in decreased expression of CPED1 mRNA (PMID 28628672)
- [INS protein co-treated with Dexamethasone co-treated with 1-Methyl-3-isobutylxanthine co-treated with Indomethacin co-treated with bisphenol F] results in decreased expression of CPED1 mRNA (PMID 28628672)
- [INS protein co-treated with Dexamethasone co-treated with 1-Methyl-3-isobutylxanthine co-treated with Indomethacin co-treated with bisphenol A] results in decreased expression of CPT1A mRNA (PMID 28628672)
- [INS protein co-treated with Dexamethasone co-treated with 1-Methyl-3-isobutylxanthine co-treated with Indomethacin co-treated with bisphenol S] results in decreased expression of CPT1A mRNA (PMID 28628672)
- [INS protein co-treated with Dexamethasone co-treated with 1-Methyl-3-isobutylxanthine co-treated with Indomethacin co-treated with bisphenol A] results in decreased expression of CPTP mRNA (PMID 28628672)
- [INS protein co-treated with Dexamethasone co-treated with 1-Methyl-3-isobutylxanthine co-treated with Indomethacin co-treated with bisphenol A] results in increased expression of CPZ mRNA (PMID 28628672)
- [INS protein co-treated with Dexamethasone co-treated with 1-Methyl-3-isobutylxanthine co-treated with Indomethacin co-treated with bisphenol F] results in increased expression of CRABP2 mRNA (PMID 28628672)
- [INS protein co-treated with Dexamethasone co-treated with 1-Methyl-3-isobutylxanthine co-treated with Indomethacin co-treated with bisphenol F] results in increased expression of CRADD mRNA (PMID 28628672)
- [pomalidomide co-treated with Dexamethasone co-treated with afuresertib] results in increased expression of CRBN protein (PMID 29928335)
- [pomalidomide co-treated with Dexamethasone] results in increased expression of CRBN protein (PMID 29928335)
- [INS protein co-treated with Dexamethasone co-treated with 1-Methyl-3-isobutylxanthine co-treated with Indomethacin co-treated with bisphenol A] results in increased expression of CREBRF mRNA (PMID 28628672)
- [INS protein co-treated with Dexamethasone co-treated with 1-Methyl-3-isobutylxanthine co-treated with Indomethacin] results in increased expression of CRISPLD2 mRNA (PMID 28628672)
- [INS protein co-treated with Dexamethasone co-treated with 1-Methyl-3-isobutylxanthine co-treated with Indomethacin co-treated with bisphenol F] results in decreased expression of CRK mRNA (PMID 28628672)
- [INS protein co-treated with Dexamethasone co-treated with 1-Methyl-3-isobutylxanthine co-treated with Indomethacin co-treated with bisphenol F] results in increased expression of CRNDE mRNA (PMID 28628672)
- [INS protein co-treated with Dexamethasone co-treated with 1-Methyl-3-isobutylxanthine co-treated with Indomethacin co-treated with bisphenol S] results in decreased expression of CRTC2 mRNA (PMID 28628672)
- [INS protein co-treated with Dexamethasone co-treated with 1-Methyl-3-isobutylxanthine co-treated with Indomethacin co-treated with bisphenol A] results in increased expression of CRY2 mRNA (PMID 28628672)
- Ginkgo biloba extract promotes the reaction [Dexamethasone results in increased expression of CRYAB mRNA] (PMID 19064852)
- [INS protein co-treated with Dexamethasone co-treated with 1-Methyl-3-isobutylxanthine co-treated with Indomethacin co-treated with bisphenol A] results in decreased expression of CSAD mRNA (PMID 28628672)
- [INS protein co-treated with Dexamethasone co-treated with 1-Methyl-3-isobutylxanthine co-treated with Indomethacin co-treated with bisphenol S] results in decreased expression of CSAD mRNA (PMID 28628672)
- [INS protein co-treated with Dexamethasone co-treated with 1-Methyl-3-isobutylxanthine co-treated with Indomethacin] results in increased expression of CSAD mRNA (PMID 28628672)
- Dexamethasone inhibits the reaction [IL13 protein results in increased secretion of CSF2 protein] (PMID 12077271)
- Dexamethasone inhibits the reaction [IL1B protein results in increased secretion of CSF2 protein] (PMID 12070353)
- Dexamethasone inhibits the reaction [IL4 protein results in increased secretion of CSF2 protein] (PMID 12077271)
- Dexamethasone inhibits the reaction [Lipopolysaccharides results in increased expression of CSF2 protein] (PMID 27568862)
- Dexamethasone inhibits the reaction [lipoteichoic acid results in increased secretion of CSF2 protein] (PMID 23981542)
- Dexamethasone inhibits the reaction [TNF protein results in increased expression of CSF2 mRNA] (PMID 19255438)
- Dexamethasone inhibits the reaction [TNF protein results in increased secretion of CSF2 protein] (PMID 20801891)
- Dexamethasone promotes the reaction [15-deoxy-delta(12,14)-prostaglandin J2 inhibits the reaction [IL1B protein results in increased expression of CSF2 mRNA]] (PMID 14998300)
- [Theophylline co-treated with Dexamethasone] inhibits the reaction [IL1B protein results in increased secretion of CSF2 protein] (PMID 12070353)
- [trichostatin A co-treated with Dexamethasone] inhibits the reaction [IL1B protein promotes the reaction [H4C16 protein modified form binds to CSF2 promoter]] (PMID 12070353)
- trichostatin A inhibits the reaction [Dexamethasone inhibits the reaction [IL1B protein results in increased secretion of CSF2 protein]] (PMID 12070353)
- trichostatin A inhibits the reaction [[Theophylline co-treated with Dexamethasone] inhibits the reaction [IL1B protein results in increased secretion of CSF2 protein]] (PMID 12070353)
- [INS protein co-treated with Dexamethasone co-treated with 1-Methyl-3-isobutylxanthine co-treated with Indomethacin] results in decreased expression of CSRP2 mRNA (PMID 28628672)
- [INS protein co-treated with Dexamethasone co-treated with 1-Methyl-3-isobutylxanthine co-treated with Indomethacin co-treated with bisphenol A] results in increased expression of CST5 mRNA (PMID 28628672)
- [INS protein co-treated with Dexamethasone co-treated with 1-Methyl-3-isobutylxanthine co-treated with Indomethacin co-treated with bisphenol F] results in increased expression of CST5 mRNA (PMID 28628672)
- [Dexamethasone co-treated with 8-Bromo Cyclic Adenosine Monophosphate co-treated with 1-Methyl-3-isobutylxanthine] results in decreased expression of CST6 mRNA (PMID 16997883)
- [INS protein co-treated with Dexamethasone co-treated with 1-Methyl-3-isobutylxanthine co-treated with Indomethacin co-treated with bisphenol S] results in increased expression of CSTA mRNA (PMID 28628672)
- [INS protein co-treated with Dexamethasone co-treated with 1-Methyl-3-isobutylxanthine co-treated with Indomethacin co-treated with bisphenol A] results in increased expression of CSTF1 mRNA (PMID 28628672)
- [INS protein co-treated with Dexamethasone co-treated with 1-Methyl-3-isobutylxanthine co-treated with Indomethacin co-treated with bisphenol F] results in increased expression of CSTF1 mRNA (PMID 28628672)
- [INS protein co-treated with Dexamethasone co-treated with 1-Methyl-3-isobutylxanthine co-treated with Indomethacin co-treated with bisphenol F] results in increased expression of CSTF3 mRNA (PMID 28628672)
- [INS protein co-treated with Dexamethasone co-treated with 1-Methyl-3-isobutylxanthine co-treated with Indomethacin co-treated with bisphenol F] results in decreased expression of CTBP2 mRNA (PMID 28628672)
- [INS protein co-treated with Dexamethasone co-treated with 1-Methyl-3-isobutylxanthine co-treated with Indomethacin co-treated with bisphenol F] results in decreased expression of CTDSPL mRNA (PMID 28628672)
- [Dexamethasone co-treated with beta-glycerophosphoric acid co-treated with ascorbate-2-phosphate] results in increased expression of CTNNB1 mRNA (PMID 35738543)
- [INS protein co-treated with Dexamethasone co-treated with 1-Methyl-3-isobutylxanthine co-treated with Indomethacin co-treated with bisphenol F] results in increased expression of CTNNB1 mRNA (PMID 28628672)
- [INS protein co-treated with Dexamethasone co-treated with 1-Methyl-3-isobutylxanthine co-treated with Indomethacin co-treated with bisphenol S] results in increased expression of CTNNB1 mRNA (PMID 28628672)
- lead nitrate inhibits the reaction [[Dexamethasone co-treated with beta-glycerophosphoric acid co-treated with ascorbate-2-phosphate] results in increased expression of CTNNB1 mRNA] (PMID 35738543)
- [INS protein co-treated with Dexamethasone co-treated with 1-Methyl-3-isobutylxanthine co-treated with Indomethacin co-treated with bisphenol F] results in decreased expression of CTNNBL1 mRNA (PMID 28628672)
- [INS protein co-treated with Dexamethasone co-treated with 1-Methyl-3-isobutylxanthine co-treated with Indomethacin co-treated with bisphenol A] results in increased expression of CTSC mRNA (PMID 28628672)
- [INS protein co-treated with Dexamethasone co-treated with 1-Methyl-3-isobutylxanthine co-treated with Indomethacin co-treated with bisphenol A] results in increased expression of CTSF mRNA (PMID 28628672)
- [INS protein co-treated with Dexamethasone co-treated with 1-Methyl-3-isobutylxanthine co-treated with Indomethacin co-treated with bisphenol A] results in increased expression of CTSH mRNA (PMID 28628672)
- [INS protein co-treated with Dexamethasone co-treated with 1-Methyl-3-isobutylxanthine co-treated with Indomethacin co-treated with bisphenol S] results in increased expression of CTSH mRNA (PMID 28628672)
- [INS protein co-treated with Dexamethasone co-treated with 1-Methyl-3-isobutylxanthine co-treated with Indomethacin co-treated with bisphenol S] results in decreased expression of CTTNBP2NL mRNA (PMID 28628672)
- [INS protein co-treated with Dexamethasone co-treated with 1-Methyl-3-isobutylxanthine co-treated with Indomethacin co-treated with bisphenol A] results in decreased expression of CUL4B mRNA (PMID 28628672)
- [INS protein co-treated with Dexamethasone co-treated with 1-Methyl-3-isobutylxanthine co-treated with Indomethacin co-treated with bisphenol F] results in decreased expression of CUL9 mRNA (PMID 28628672)
- [INS protein co-treated with Dexamethasone co-treated with 1-Methyl-3-isobutylxanthine co-treated with Indomethacin co-treated with bisphenol S] results in decreased expression of CUL9 mRNA (PMID 28628672)
- [INS protein co-treated with Dexamethasone co-treated with 1-Methyl-3-isobutylxanthine co-treated with Indomethacin co-treated with bisphenol A] results in increased expression of CUTC mRNA (PMID 28628672)
- [INS protein co-treated with Dexamethasone co-treated with 1-Methyl-3-isobutylxanthine co-treated with Indomethacin co-treated with bisphenol F] results in decreased expression of CWC25 mRNA (PMID 28628672)
- [INS protein co-treated with Dexamethasone co-treated with 1-Methyl-3-isobutylxanthine co-treated with Indomethacin co-treated with bisphenol F] results in increased expression of CWC27 mRNA (PMID 28628672)
- [INS protein co-treated with Dexamethasone co-treated with 1-Methyl-3-isobutylxanthine co-treated with Indomethacin co-treated with bisphenol F] results in increased expression of CWF19L1 mRNA (PMID 28628672)
- Dexamethasone inhibits the reaction [Lipopolysaccharides results in increased expression of CXCL10 protein] (PMID 27568862)
- [INS protein co-treated with Dexamethasone co-treated with 1-Methyl-3-isobutylxanthine co-treated with Indomethacin co-treated with bisphenol A] results in increased expression of CXCL12 mRNA (PMID 28628672)
- Dexamethasone inhibits the reaction [[TNF protein co-treated with IFNG protein] results in increased expression of CXCL17 mRNA] (PMID 32679548)
- [INS protein co-treated with Dexamethasone co-treated with 1-Methyl-3-isobutylxanthine co-treated with Indomethacin co-treated with bisphenol A] results in decreased expression of CXCL2 mRNA (PMID 28628672)
- [INS protein co-treated with Dexamethasone co-treated with 1-Methyl-3-isobutylxanthine co-treated with Indomethacin co-treated with bisphenol F] results in decreased expression of CXCL2 mRNA (PMID 28628672)
- [INS protein co-treated with Dexamethasone co-treated with 1-Methyl-3-isobutylxanthine co-treated with Indomethacin co-treated with bisphenol S] results in increased expression of CXCL2 mRNA (PMID 28628672)
- [INS protein co-treated with Dexamethasone co-treated with 1-Methyl-3-isobutylxanthine co-treated with Indomethacin co-treated with bisphenol F] results in decreased expression of CXCL3 mRNA (PMID 28628672)
- [INS protein co-treated with Dexamethasone co-treated with 1-Methyl-3-isobutylxanthine co-treated with Indomethacin co-treated with bisphenol A] results in decreased expression of CXCL5 mRNA (PMID 28628672)
- [INS protein co-treated with Dexamethasone co-treated with 1-Methyl-3-isobutylxanthine co-treated with Indomethacin co-treated with bisphenol F] results in decreased expression of CXCL5 mRNA (PMID 28628672)
- [Dexamethasone co-treated with lipopolysaccharide, E. coli O26-B6] results in decreased expression of CXCL8 mRNA (PMID 29594315)
- [Dexamethasone co-treated with Theophylline] inhibits the reaction [Lipopolysaccharides results in increased secretion of CXCL8 protein] (PMID 15337792)
- Dexamethasone inhibits the reaction [Derp2 allergen, Dermatophagoides pteronyssinus results in increased expression of CXCL8 mRNA] (PMID 30623574)
- Dexamethasone inhibits the reaction [Histamine results in increased expression of CXCL8 mRNA] (PMID 9609743)
- Dexamethasone inhibits the reaction [Histamine results in increased expression of CXCL8 protein] (PMID 9609743)
- Dexamethasone inhibits the reaction [Hydrogen Peroxide promotes the reaction [IL1B protein results in increased secretion of CXCL8 protein]] (PMID 15337792)
- Dexamethasone inhibits the reaction [IL13 protein results in increased secretion of CXCL8 protein] (PMID 12077271)
- Dexamethasone inhibits the reaction [IL1B protein results in increased expression of CXCL8] (PMID 20884859)
- Dexamethasone inhibits the reaction [IL1B protein results in increased expression of CXCL8 protein] (PMID 16354411)
- Dexamethasone inhibits the reaction [IL4 protein results in increased secretion of CXCL8 protein] (PMID 12077271)
- Dexamethasone inhibits the reaction [lipopolysaccharide, E. coli O26-B6 results in increased expression of CXCL8 mRNA] (PMID 24603311)
- Dexamethasone inhibits the reaction [lipopolysaccharide, E. coli O26-B6 results in increased secretion of CXCL8 protein] (PMID 23704983)
- Dexamethasone inhibits the reaction [lipopolysaccharide, E coli O55-B5 results in increased secretion of CXCL8 protein] (PMID 36416909)
- Dexamethasone inhibits the reaction [lipopolysaccharide, Escherichia coli O111 B4 results in increased expression of CXCL8 mRNA] (PMID 21436242)
- Dexamethasone inhibits the reaction [lipopolysaccharide, Escherichia coli O111 B4 results in increased secretion of CXCL8 protein] (PMID 21436242)
- Dexamethasone inhibits the reaction [Lipopolysaccharides results in increased expression of CXCL8 protein] (PMID 16364007, 27568862)
- Dexamethasone inhibits the reaction [Lipopolysaccharides results in increased secretion of CXCL8 protein] (PMID 15337792, 22205926)
- Dexamethasone inhibits the reaction [Mitomycin results in increased expression of CXCL8 mRNA] (PMID 20002897)
- Dexamethasone inhibits the reaction [Mitomycin results in increased secretion of CXCL8 protein] (PMID 20002897)
- Dexamethasone inhibits the reaction [PLA2G1B protein results in increased expression of CXCL8 protein] (PMID 15528384)
- Dexamethasone inhibits the reaction [Resveratrol results in increased expression of CXCL8 mRNA] (PMID 12765200)
- Dexamethasone inhibits the reaction [Tetradecanoylphorbol Acetate results in increased expression of and results in increased secretion of CXCL8 protein] (PMID 12765200)
- Dexamethasone inhibits the reaction [Tetradecanoylphorbol Acetate results in increased expression of CXCL8 mRNA] (PMID 12765200, 20858459, 30696844)
- Dexamethasone inhibits the reaction [TNF protein results in increased expression of CXCL8 mRNA] (PMID 21420233)
- Dexamethasone inhibits the reaction [TNF protein results in increased secretion of CXCL8 protein] (PMID 20801891, 21420233, 22205926)
- Dexamethasone promotes the reaction [NR3C1 protein binds to CXCL8 promoter] (PMID 23183181)
- Dexamethasone promotes the reaction [Tretinoin results in increased secretion of CXCL8 protein] (PMID 17235257)
- [INS protein co-treated with Dexamethasone co-treated with 1-Methyl-3-isobutylxanthine co-treated with Indomethacin co-treated with bisphenol A] results in decreased expression of CXCL8 mRNA (PMID 28628672)
- PPP2CA protein promotes the reaction [Dexamethasone inhibits the reaction [Lipopolysaccharides results in increased secretion of CXCL8 protein]] (PMID 22205926)
- PPP2CA protein promotes the reaction [Dexamethasone inhibits the reaction [TNF protein results in increased expression of CXCL8 protein]] (PMID 22205926)
- [Theophylline co-treated with Dexamethasone] inhibits the reaction [Lipopolysaccharides results in increased secretion of CXCL8 protein] (PMID 12070353)
- Theophylline promotes the reaction [Dexamethasone inhibits the reaction [Hydrogen Peroxide promotes the reaction [IL1B protein results in increased secretion of CXCL8 protein]]] (PMID 15337792)
- Theophylline promotes the reaction [Dexamethasone inhibits the reaction [Lipopolysaccharides results in increased secretion of CXCL8 protein]] (PMID 15337792)
- Dexamethasone inhibits the reaction [Lipopolysaccharides results in increased expression of CXCL9 protein] (PMID 27568862)
- Dexamethasone inhibits the reaction [TNF protein results in increased expression of CXCR4 mRNA] (PMID 21420233)
- [INS protein co-treated with Dexamethasone co-treated with 1-Methyl-3-isobutylxanthine co-treated with Indomethacin co-treated with bisphenol A] results in decreased expression of CXORF38 mRNA (PMID 28628672)
- [INS protein co-treated with Dexamethasone co-treated with 1-Methyl-3-isobutylxanthine co-treated with Indomethacin co-treated with bisphenol F] results in decreased expression of CXORF38 mRNA (PMID 28628672)
- [INS protein co-treated with Dexamethasone co-treated with 1-Methyl-3-isobutylxanthine co-treated with Indomethacin co-treated with bisphenol S] results in decreased expression of CXXC1 mRNA (PMID 28628672)
- [INS protein co-treated with Dexamethasone co-treated with 1-Methyl-3-isobutylxanthine co-treated with Indomethacin co-treated with bisphenol A] results in decreased expression of CXXC5 mRNA (PMID 28628672)
- [INS protein co-treated with Dexamethasone co-treated with 1-Methyl-3-isobutylxanthine co-treated with Indomethacin co-treated with bisphenol S] results in decreased expression of CYB561 mRNA (PMID 28628672)
- [INS protein co-treated with Dexamethasone co-treated with 1-Methyl-3-isobutylxanthine co-treated with Indomethacin co-treated with bisphenol A] results in increased expression of CYB561A3 mRNA (PMID 28628672)
- [INS protein co-treated with Dexamethasone co-treated with 1-Methyl-3-isobutylxanthine co-treated with Indomethacin] results in increased expression of CYB5A mRNA (PMID 28628672)
- [INS protein co-treated with Dexamethasone co-treated with 1-Methyl-3-isobutylxanthine co-treated with Indomethacin co-treated with bisphenol A] results in increased expression of CYB5D2 mRNA (PMID 28628672)
- [INS protein co-treated with Dexamethasone co-treated with 1-Methyl-3-isobutylxanthine co-treated with Indomethacin co-treated with bisphenol F] results in increased expression of CYB5D2 mRNA (PMID 28628672)
- [INS protein co-treated with Dexamethasone co-treated with 1-Methyl-3-isobutylxanthine co-treated with Indomethacin co-treated with bisphenol F] results in increased expression of CYB5R1 mRNA (PMID 28628672)
- [INS protein co-treated with Dexamethasone co-treated with 1-Methyl-3-isobutylxanthine co-treated with Indomethacin co-treated with bisphenol F] results in increased expression of CYB5R3 mRNA (PMID 28628672)
- Dexamethasone inhibits the reaction [Tetradecanoylphorbol Acetate results in increased expression of CYBB mRNA] (PMID 9794432)
- [GCS-100 co-treated with Dexamethasone] affects the localization of CYCS protein (PMID 16166312)
- [IFNG protein co-treated with bisphenol AF] inhibits the reaction [[INS protein co-treated with 1-Methyl-3-isobutylxanthine co-treated with Dexamethasone co-treated with Rosiglitazone] results in increased expression of CYCS protein] (PMID 31596606)
- [INS protein co-treated with 1-Methyl-3-isobutylxanthine co-treated with Dexamethasone co-treated with Rosiglitazone] results in increased expression of CYCS protein (PMID 31596606)
- Calcitriol promotes the reaction [Dexamethasone results in increased activity of CYP19A1 protein] (PMID 15862960)
- [Dexamethasone co-treated with Mifepristone] promotes the reaction [Methylcholanthrene results in increased activity of CYP1A1 protein] (PMID 19022236)
- [Dexamethasone co-treated with Mifepristone] results in increased activity of CYP1A1 protein (PMID 19022236)
- Dexamethasone inhibits the reaction [Benzo(a)pyrene results in increased expression of CYP1A1 protein] (PMID 19463884)
- Dexamethasone inhibits the reaction [cyprodinil results in increased expression of CYP1A1 protein] (PMID 23228475)
- Dexamethasone inhibits the reaction [indeno(1,2,3-cd)pyrene results in increased expression of CYP1A1 protein] (PMID 19463884)
- Dexamethasone inhibits the reaction [Methylcholanthrene results in increased activity of CYP1A1 protein] (PMID 19022236, 24091107)
- Dexamethasone inhibits the reaction [Methylcholanthrene results in increased expression of CYP1A1 mRNA] (PMID 24091107)
- Dexamethasone inhibits the reaction [Methylcholanthrene results in increased expression of CYP1A1 protein] (PMID 15620718)
- Dexamethasone inhibits the reaction [Tetrachlorodibenzodioxin results in increased activity of CYP1A1 protein] (PMID 17552871, 24091107)
- Dexamethasone inhibits the reaction [Tetrachlorodibenzodioxin results in increased expression of CYP1A1 mRNA] (PMID 24091107)
- Dexamethasone promotes the reaction [Methylcholanthrene results in increased expression of CYP1A1 mRNA] (PMID 19022236)
- Dexamethasone promotes the reaction [Tetrachlorodibenzodioxin results in increased expression of CYP1A1 mRNA] (PMID 19022236)
- [NR3C1 protein co-treated with Dexamethasone] inhibits the reaction [Methylcholanthrene results in increased expression of CYP1A1 mRNA] (PMID 24091107)
- [Dexamethasone co-treated with Mifepristone] promotes the reaction [Methylcholanthrene results in increased activity of CYP1A2 protein] (PMID 19022236)
- [Dexamethasone co-treated with Mifepristone] results in increased activity of CYP1A2 protein (PMID 19022236)
- Dexamethasone inhibits the reaction [Methylcholanthrene results in increased activity of CYP1A2 protein] (PMID 19022236)
- Dexamethasone promotes the reaction [Methylcholanthrene results in increased expression of CYP1A2 mRNA] (PMID 19022236)
- Dexamethasone promotes the reaction [Tetrachlorodibenzodioxin results in increased expression of CYP1A2 mRNA] (PMID 19022236)
- Mifepristone inhibits the reaction [Dexamethasone promotes the reaction [Methylcholanthrene results in increased expression of CYP1A2 mRNA]] (PMID 19022236)
- Mifepristone inhibits the reaction [Dexamethasone promotes the reaction [Tetrachlorodibenzodioxin results in increased expression of CYP1A2 mRNA]] (PMID 19022236)
- [INS protein co-treated with Dexamethasone co-treated with 1-Methyl-3-isobutylxanthine co-treated with Indomethacin co-treated with bisphenol S] results in decreased expression of CYP1B1 mRNA (PMID 28628672)
- Dexamethasone promotes the reaction [NR3C1 protein binds to CYP27A1 promoter] (PMID 18817892)
- Dexamethasone promotes the reaction [HNF4A protein binds to CYP2A6 promoter] (PMID 17978169)
- Mifepristone inhibits the reaction [Dexamethasone results in increased expression of CYP2A6 mRNA] (PMID 17978169)
- Mifepristone inhibits the reaction [Dexamethasone results in increased expression of CYP2A6 protein] (PMID 17978169)
- NR3C1 protein affects the reaction [Dexamethasone results in increased expression of CYP2A6 mRNA] (PMID 17978169)
- Dexamethasone promotes the reaction [NR3C1 protein affects the reaction [NR1I2 protein promotes the reaction [Clotrimazole results in increased expression of CYP2B6 mRNA]]] (PMID 12695351)
- Dexamethasone promotes the reaction [NR3C1 protein affects the reaction [NR1I2 protein promotes the reaction [Phenobarbital results in increased expression of CYP2B6 mRNA]]] (PMID 12695351)
- Dexamethasone promotes the reaction [NR3C1 protein affects the reaction [NR1I2 protein promotes the reaction [Phenytoin results in increased expression of CYP2B6 mRNA]]] (PMID 12695351)
- Dexamethasone promotes the reaction [NR3C1 protein affects the reaction [NR1I2 protein promotes the reaction [Rifampin results in increased expression of CYP2B6 mRNA]]] (PMID 12695351)
- Dexamethasone promotes the reaction [Phenobarbital results in increased expression of CYP2B6 mRNA] (PMID 12695351)
- Dexamethasone promotes the reaction [Rifampin results in increased expression of CYP2B6 mRNA] (PMID 12695351)
- Dexamethasone results in increased expression of and results in increased activity of CYP2B6 protein (PMID 15802389)
- NR3C1 protein promotes the reaction [NR1I3 protein affects the reaction [[Dexamethasone co-treated with Phenobarbital] results in increased expression of CYP2B6 mRNA]] (PMID 12695351)
- [Dexamethasone binds to NR3C1 protein] which binds to CYP2C8 promoter (PMID 15933212)
- Dexamethasone results in increased expression of and results in increased activity of CYP2C9 protein (PMID 15802389)
- NR3C1 protein promotes the reaction [Dexamethasone results in decreased expression of CYP2S1 mRNA] (PMID 22155357)
- NR3C1 protein promotes the reaction [Dexamethasone results in decreased expression of CYP2S1 protein] (PMID 22155357)
- trichostatin A inhibits the reaction [Dexamethasone results in decreased expression of CYP2S1 mRNA] (PMID 22155357)
- CYP3A4 promoter mutant form inhibits the reaction [Dexamethasone results in increased expression of CYP3A4 mRNA] (PMID 12505310, 12505310)
- CYP3A4 protein affects the metabolism of Dexamethasone (PMID 8114683)
- [Dexamethasone binds to CYP3A4 promoter] which results in increased expression of CYP3A4 mRNA (PMID 12851153, 12851153)
